MNXR123396: reaction in the MetaNetX namespace

Reaction: an [HPr protein]-Npi-phospho-L-histidine (MNXM162243) + dihydroxyacetone (MNXM460) = an [HPr]-L-histidine (MNXM162244) + dihydroxyacetone phosphate (MNXM77)
Mass and charge balanced.
Compounds:
- an [HPr protein]-Npi-phospho-L-histidine (MNXM162243; metacycM:Hpr-pi-phospho-L-histidines), C6H6N3O4P*2, charge -2, SMILES [*]N[C@@H](CC1=CN=CN1P(=O)([O-])[O-])C([*])=O
- dihydroxyacetone (MNXM460; chebi:16016), C3H6O3, charge 0, SMILES O=C(CO)CO
- an [HPr]-L-histidine (MNXM162244; metacycM:Hpr-Histidine), C6H7N3O*2, charge 0, SMILES [*]N[C@@H](CC1=CNC=N1)C([*])=O
- dihydroxyacetone phosphate (MNXM77; chebi:57642), C3H5O6P, charge -2, SMILES O=C(CO)COP(=O)([O-])[O-]

The same reaction in each source database:
- MetaCyc RXN0-7169: an [HPr protein]-Npi-phospho-L-histidine + dihydroxyacetone => an [HPr]-L-histidine + glycerone phosphate
